# Signal transducer and activator of transcription 3 (STAT3, UniProt P40763)

Organism: Homo sapiens

## Function
Signal transducer and transcription activator that mediates cellular responses to interleukins, KITLG/SCF and other growth factors. May mediate cellular responses to activated FGFR1, FGFR2, FGFR3 and FGFR4. Binds to the interleukin-6 (IL-6)-responsive elements identified in the promoters of various acute-phase protein genes. Activated by IL31 through IL31RA. Cytoplasmic STAT3 represses macroautophagy by inhibiting EIF2AK2/PKR activity. Plays an important role in host defense in methicillin-resistant S.aureus lung infection by regulating the expression of the antimicrobial lectin REG3G (By similarity).

## Reactions it takes part in
THPO-MPL-JAK2 complex + Signal transducer and activator of transcription 1-alpha/beta + STAT5A-STAT5B complex + Signal transducer and activator of transcription 3 => Signal transducer and activator of transcription 1-alpha/beta + STAT5A-STAT5B complex + Signal transducer and activator of transcription 3
STAT5A-STAT5B complex + Signal transducer and activator of transcription 1-alpha/beta + Signal transducer and activator of transcription 3 => [Signal transducer and activator of transcription 5A (STAT5A):Signal transducer and activator of transcription 5B (STAT5B)] + Signal transducer and activator of transcription 1-alpha/beta + Signal transducer and activator of transcription 3 + STAT5A-STAT5B complex
Signal transducer and activator of transcription 1-alpha/beta + Signal transducer and activator of transcription 3 => Signal transducer and activator of transcription 1-alpha/beta + Signal transducer and activator of transcription 3

## Regulation
Tyrosine-protein kinase JAK1 activates (+) Signal transducer and activator of transcription 3
Signal transducer and activator of transcription 3 activates (+) STATs
Non-receptor tyrosine-protein kinase TYK2 activates (+) Signal transducer and activator of transcription 3
[Non-receptor tyrosine-protein kinase TYK2:Phosphate] activates (+) Signal transducer and activator of transcription 3
[Phosphate:Tyrosine-protein kinase JAK1] activates (+) Signal transducer and activator of transcription 3
Serine/threonine-protein kinase mTOR activates (+) Signal transducer and activator of transcription 3
Mitogen-activated protein kinase 1 activates (+) Signal transducer and activator of transcription 3